EC 1.3.1.24: biliverdin reductase

Reaction catalysed:
- (4Z,15Z)-bilirubin IXalpha + NADP(+) = biliverdin IXalpha + NADPH + H(+)
- (4Z,15Z)-bilirubin IXalpha + NAD(+) = biliverdin IXalpha + NADH + H(+)
Class: Oxidoreductases (EC 1.-.-.-) > Acting on the CH-CH group of donors (EC 1.3.-.-) > With NAD(+) or NADP(+) as acceptor (EC 1.3.1.-)
Rhea reactions: (4Z,15Z)-bilirubin IXalpha + NADP(+) = biliverdin IXalpha + NADPH + H(+) (RHEA:15793); (4Z,15Z)-bilirubin IXalpha + NAD(+) = biliverdin IXalpha + NADH + H(+) (RHEA:15797)
Cofactors recorded on its proteins: Zn(2+) (3)
Pathways recorded on its proteins:
- Porphyrin-containing compound metabolism; protoheme degradation (3)

Swiss-Prot proteins (3 in 3 organisms):
- Homo sapiens (Human): BLVRA (P53004)
- Mus musculus (Mouse): Blvra (Q9CY64)
- Rattus norvegicus (Rat): Blvra (P46844)
